# C6a-C7x:O6a+*-*+O7x:C1b+O6a-C1x+O6a; O1a-O7x:*-C7x:C8y-C8y
KEGG reaction class RC00975 (atom-type changes at the reaction centre, the different atoms and the matched atoms)

Substrate-product pairs:
  3-(2-Hydroxyphenyl)propanoate / Dihydrocoumarin

Reactions:
  Dihydrocoumarin + H2O <=> 3-(2-Hydroxyphenyl)propanoate (R03692)

Pathways:
  Polycyclic aromatic hydrocarbon degradation (rn00624)
  Biosynthesis of various plant secondary metabolites (rn00999)
  Microbial metabolism in diverse environments (rn01120)
